Organism: Homo sapiens
Source: HumanCyc 17.1

Steps (part 4 of 5):
7. H+ + 1D-myo-inositol 1,2,3,4,5,6-hexakisphosphate + ATP => ADP + 3-diphospho-1D-myo-inositol (1,2,4,5,6)pentakisphosphate (EC 2.7.4.21)
   enzyme: inositol hexakisphosphate kinase 3, encoded by IP6K3; located in cytosol. Note: Western blot analysis of rat brain revealed the presence of a third inositol hexakisphosphate kinase. A search of the human genome confirmed the presence of a third gene, distinct from the then known HS10997 and HS00942, on chromosome 6 at region 6p21 [PMID 11502751]. The HS08619 gene was amplified from a human brain cDNA library, and found to possess 51 and 45% sequence identity to HS10997 and HS00942, respectively. The gene was used to construct a GST-fusion protein, which was expressed in E. coli and purified. The enzyme catalyzed the same reactions that the other two isoforms catalyze [PMID 11502751]. Multiple forms of mRNA transcripts were found in all tissues tested, with highest density in the cerebellum. The enzyme is found predominantly in the cytoplasm [PMID 11502751].
   enzyme: Inositol hexakisphosphate and diphosphoinositol-pentakisphosphate kinase 2, encoded by PPIP5K2. Note: inositol hexakisphosphate/diphosphoinositol-pentakisphosphate kinase 2(PPIP5K) is a 1/3-kinase that catalyzes the addition of a second phosphate group to a phosphate group at positions 1 or 3 of the inositol ring. The enzyme can accept phytate, forming 1D-myo-inositol 1-diphosphate 2,3,4,5,6-pentakisphosphate and 1D-myo-inositol 3-diphosphate 1,2,4,5,6-pentakisphosphate, or it can act on the product of IP6K enzymes, 1D-myoinositol 5-diphosphate 1,2,3,4,6-pentakisphosphate, to generate either 1D-myo-inositol 1,5-bis(diphosphate) 2,3,4,6-tetrakisphosphate or 3,5-bisdiphosphoinositol-1D-myo-inositol 2,3,4,6-tetrakisphosphate [PMID 18981179]. The enzyme was initially identified and purified from rat brain [PMID 17702752]. BLAST searches against the rat protein sequence detected two human isoforms, named HS09822 and HS07278. Recombinant human HS07278, expressed in Escherichia coli, was found to phosphorylate a diphospho-1D-myo-inositol pentakisphosphate to a bis(diphospho)-1D-myo-inositol tetrakisphosphate. Overexpression in human embryonic kidney cells substantially increased levels of (PP)2-InsP4 [PMID 17702752]. The genes encoding the two isoenzymes were independently and simultaneously isolated by a second group [PMID 17690096]. Northern blot analysis indicated that HS09822 is expressed in a variety of tissues and is enriched in skeletal muscle, heart, and brain. Upon the purification of recombinant proteins, this group found that the proteins also catalyzed a robust IP6 kinase activity [PMID 17690096]. A subsequent publication reported that the enzyme phosphorylates phytate to a product that is different from the product of the IP6K enzymes (which are 5-kinases). The exact nature of the products was not known at the time, but it was suggested that the enzyme probably phosphorylates the 4/6 positions [PMID 17412958]. However, uppon development of better techniques, it was shown that the enzyme is a 1/3 kinase [PMID 18981179]. The enzyme was shown to be activated by osmotic stress [PMID 17702752].
   enzyme: Inositol hexakisphosphate and diphosphoinositol-pentakisphosphate kinase 1, encoded by PPIP5K1; located in cytosol. Note: inositol hexakisphosphate and diphosphoinositol-pentakisphosphate kinase 1 (PPIP5K) is a 1/3-kinase that catalyzes the addition of a second phosphate group to a phosphate group at positions 1 or 3 of the inositol ring. The enzyme can accept phytate, forming 1D-myo-inositol 1-diphosphate 2,3,4,5,6-pentakisphosphate and 1D-myo-inositol 3-diphosphate 1,2,4,5,6-pentakisphosphate, or it can act on the product of IP6K enzymes, 1D-myoinositol 5-diphosphate 1,2,3,4,6-pentakisphosphate, to generate either 1D-myo-inositol 1,5-bis(diphosphate) 2,3,4,6-tetrakisphosphate or 3,5-bisdiphosphoinositol-1D-myo-inositol 2,3,4,6-tetrakisphosphate [PMID 18981179]. The enzyme was initially identified and purified from rat brain [PMID 17702752]. BLAST searches against the rat protein sequence detected two human isoforms, named HS09822 and HS07278. Recombinant human HS09822, expressed in Escherichia coli, was found to phosphorylate a diphospho-1D-myo-inositol pentakisphosphate to a bis(diphospho)-1D-myo-inositol tetrakisphosphate with Vmax = 8.3 nmol/mg of protein/min [PMID 17702752]. The genes encoding the two isoenzymes were independently and simultaneously isolated by a second group [PMID 17690096]. Northern blot analysis indicated that HS09822 is expressed in a variety of tissues and is enriched in skeletal muscle, heart, and brain. Upon the purification of recombinant proteins, this group found that the proteins also catalyzed a robust IP6 kinase activity [PMID 17690096]. A subsequent publication reported that the enzyme phosphorylates phytate to a product that is different from the product of the IP6K enzymes (which are 5-kinases). The exact nature of the products was not known at the time, but it was suggested that the enzyme probably phosphorylates the 4/6 positions [PMID 17412958]. However, uppon development of better techniques, it was shown that the enzyme is a 1/3 kinase [PMID 18981179]. The enzyme was shown to be activated by osmotic stress [PMID 17702752].
   enzyme: inositol hexakisphosphate 3-kinase, encoded by PPIP5K1; located in cytosol; evidence: experimental, PMID 18981179. Note: inositol hexakisphosphate and diphosphoinositol-pentakisphosphate kinase 1 (PPIP5K) is a 1/3-kinase that catalyzes the addition of a second phosphate group to a phosphate group at positions 1 or 3 of the inositol ring. The enzyme can accept phytate, forming 1D-myo-inositol 1-diphosphate 2,3,4,5,6-pentakisphosphate and 1D-myo-inositol 3-diphosphate 1,2,4,5,6-pentakisphosphate, or it can act on the product of IP6K enzymes, 1D-myoinositol 5-diphosphate 1,2,3,4,6-pentakisphosphate, to generate either 1D-myo-inositol 1,5-bis(diphosphate) 2,3,4,6-tetrakisphosphate or 3,5-bisdiphosphoinositol-1D-myo-inositol 2,3,4,6-tetrakisphosphate [PMID 18981179]. The enzyme was initially identified and purified from rat brain [PMID 17702752]. BLAST searches against the rat protein sequence detected two human isoforms, named HS09822 and HS07278. Recombinant human HS09822, expressed in Escherichia coli, was found to phosphorylate a diphospho-1D-myo-inositol pentakisphosphate to a bis(diphospho)-1D-myo-inositol tetrakisphosphate with Vmax = 8.3 nmol/mg of protein/min [PMID 17702752]. The genes encoding the two isoenzymes were independently and simultaneously isolated by a second group [PMID 17690096]. Northern blot analysis indicated that HS09822 is expressed in a variety of tissues and is enriched in skeletal muscle, heart, and brain. Upon the purification of recombinant proteins, this group found that the proteins also catalyzed a robust IP6 kinase activity [PMID 17690096]. A subsequent publication reported that the enzyme phosphorylates phytate to a product that is different from the product of the IP6K enzymes (which are 5-kinases). The exact nature of the products was not known at the time, but it was suggested that the enzyme probably phosphorylates the 4/6 positions [PMID 17412958]. However, uppon development of better techniques, it was shown that the enzyme is a 1/3 kinase [PMID 18981179]. The enzyme was shown to be activated by osmotic stress [PMID 17702752].
   enzyme: Inositol hexakisphosphate kinase 2, encoded by IP6K2; located in nuclear lumen. Note: ENZRXN-17131 activity was first reported in the slime mold Dictyostelium discoideum [PMID 8440693], and then from rat hepatocytes [PMID 8343137]. The rat enzyme has been purified from rat brain supernatants [PMID 8633060] and found to be a monomeric protein of 54 kDa that displays high affinity (Km = 0.7 μM) and selectivity for phytate as substrate. That study also reported that the reaction could proceed in the opposite direction as well, transfering a phosphate from 1D-myoinositol 5-diphosphate 1,2,3,4,6-pentakisphosphate to ADP to form ATP. The human HS00942 gene was identified based on its sequence similarity to the HS10997 gene (67%) [PMID 10574768]. This gene has been described before as encoding a protein leading to an increased Pi-uptake in Xenopus laevis oocytes and named PiUS [PMID 9070460]. Northern blot analysis in mice revealed that diphosphoinositol polyphosphate phosphohydrolase 2 is highly expressed in brain and lung and less so in liver, kidney and testis. HEK293 cells were transfected with fusion proteins comprising glutathione S-transferase (GST) and HS00942, and the recombinant enzyme demonstrated ENZRXN-17131 activity of 2 μmol/minute/mg protein [PMID 10574768]. The enzyme can also accept the products of the PPIP5K enzymes, namely 1D-myo-inositol 1-diphosphate 2,3,4,5,6-pentakisphosphate and 1D-myo-inositol 3-diphosphate 1,2,4,5,6-pentakisphosphate, resulting in formation of 1D-myo-inositol 1,5-bis(diphosphate) 2,3,4,6-tetrakisphosphate and 3,5-bisdiphosphoinositol-1D-myo-inositol 2,3,4,6-tetrakisphosphate [PMID 18981179]. Further characterization of the enzyme revealed that it can also phosphorylate a D myo-inositol penta kis phosphate to a diphospho-1D-myo-inositol tetrakisphosphate [PMID 10827188]. The enzyme is found exclusively in the nucleus [PMID 11502751]. inositol hexakisphosphate kinase 2 has been shown to sensitize ovarian carcinoma cells to multiple cancer therapeutics [PMID 11896621].
   enzyme: inositol hexakisphosphate 3-kinase, encoded by PPIP5K2; evidence: experimental, PMID 18981179. Note: inositol hexakisphosphate/diphosphoinositol-pentakisphosphate kinase 2(PPIP5K) is a 1/3-kinase that catalyzes the addition of a second phosphate group to a phosphate group at positions 1 or 3 of the inositol ring. The enzyme can accept phytate, forming 1D-myo-inositol 1-diphosphate 2,3,4,5,6-pentakisphosphate and 1D-myo-inositol 3-diphosphate 1,2,4,5,6-pentakisphosphate, or it can act on the product of IP6K enzymes, 1D-myoinositol 5-diphosphate 1,2,3,4,6-pentakisphosphate, to generate either 1D-myo-inositol 1,5-bis(diphosphate) 2,3,4,6-tetrakisphosphate or 3,5-bisdiphosphoinositol-1D-myo-inositol 2,3,4,6-tetrakisphosphate [PMID 18981179]. The enzyme was initially identified and purified from rat brain [PMID 17702752]. BLAST searches against the rat protein sequence detected two human isoforms, named HS09822 and HS07278. Recombinant human HS07278, expressed in Escherichia coli, was found to phosphorylate a diphospho-1D-myo-inositol pentakisphosphate to a bis(diphospho)-1D-myo-inositol tetrakisphosphate. Overexpression in human embryonic kidney cells substantially increased levels of (PP)2-InsP4 [PMID 17702752]. The genes encoding the two isoenzymes were independently and simultaneously isolated by a second group [PMID 17690096]. Northern blot analysis indicated that HS09822 is expressed in a variety of tissues and is enriched in skeletal muscle, heart, and brain. Upon the purification of recombinant proteins, this group found that the proteins also catalyzed a robust IP6 kinase activity [PMID 17690096]. A subsequent publication reported that the enzyme phosphorylates phytate to a product that is different from the product of the IP6K enzymes (which are 5-kinases). The exact nature of the products was not known at the time, but it was suggested that the enzyme probably phosphorylates the 4/6 positions [PMID 17412958]. However, uppon development of better techniques, it was shown that the enzyme is a 1/3 kinase [PMID 18981179]. The enzyme was shown to be activated by osmotic stress [PMID 17702752].
   enzyme: Inositol hexakisphosphate kinase 1, encoded by IP6K1; located in cytosol. Note: ENZRXN-17131 activity was first reported in the slime mold Dictyostelium discoideum [PMID 8440693], and then from rat hepatocytes [PMID 8343137]. The rat enzyme has been purified from rat brain supernatants [PMID 8633060] and found to be a monomeric protein of 54 kDa that displays high affinity (Km = 0.7 μM) and selectivity for phytate as substrate. That study also reported that the reaction could proceed in the opposite direction as well, transfering a phosphate from 1D-myoinositol 5-diphosphate 1,2,3,4,6-pentakisphosphate to ADP to form ATP. The human HS10997 gene was identified based on its sequence similarity to the rat enzyme [PMID 10574768]. Northern blot analysis in mice revealed that inositol hexakisphosphate kinase 1 is highly expressed in brain and testis and faintly expressed in heart, kidney, liver, lung and spleen. HEK293 cells were transfected with fusion proteins comprising glutathione S-transferase (GST) and HS10997, and the recombinant enzyme demonstrated ENZRXN-17131 activity of 0.76 μmol/minute/mg protein [PMID 10574768]. The enzyme can also accept the products of the PPIP5K enzymes, namely 1D-myo-inositol 1-diphosphate 2,3,4,5,6-pentakisphosphate and 1D-myo-inositol 3-diphosphate 1,2,4,5,6-pentakisphosphate, resulting in formation of 1D-myo-inositol 1,5-bis(diphosphate) 2,3,4,6-tetrakisphosphate and 3,5-bisdiphosphoinositol-1D-myo-inositol 2,3,4,6-tetrakisphosphate [PMID 18981179]. In addition, the enzyme can also phosphorylate a D myo-inositol penta kis phosphate to a diphospho-1D-myo-inositol tetrakisphosphate [PMID 10827188]. The enzyme is found in both the nucleus and and the cytosol [PMID 11502751].
   follows step 2
8. 3-diphospho-1D-myo-inositol (1,2,4,5,6)pentakisphosphate + ATP => ADP + 3,5-bisdiphosphoinositol-1D-myo-inositol (2,3,4,6)tetrakisphosphate (EC 2.7.4.24)
   enzyme: 3-diphosphoinositol pentakisphosphate 5-kinase, encoded by IP6K3; located in cytosol; evidence: experimental, PMID 18981179. Note: Western blot analysis of rat brain revealed the presence of a third inositol hexakisphosphate kinase. A search of the human genome confirmed the presence of a third gene, distinct from the then known HS10997 and HS00942, on chromosome 6 at region 6p21 [PMID 11502751]. The HS08619 gene was amplified from a human brain cDNA library, and found to possess 51 and 45% sequence identity to HS10997 and HS00942, respectively. The gene was used to construct a GST-fusion protein, which was expressed in E. coli and purified. The enzyme catalyzed the same reactions that the other two isoforms catalyze [PMID 11502751]. Multiple forms of mRNA transcripts were found in all tissues tested, with highest density in the cerebellum. The enzyme is found predominantly in the cytoplasm [PMID 11502751].
   enzyme: 3-diphosphoinositol pentakisphosphate 5-kinase, encoded by IP6K2; located in nuclear lumen; evidence: experimental, PMID 18981179. Note: ENZRXN-17131 activity was first reported in the slime mold Dictyostelium discoideum [PMID 8440693], and then from rat hepatocytes [PMID 8343137]. The rat enzyme has been purified from rat brain supernatants [PMID 8633060] and found to be a monomeric protein of 54 kDa that displays high affinity (Km = 0.7 μM) and selectivity for phytate as substrate. That study also reported that the reaction could proceed in the opposite direction as well, transfering a phosphate from 1D-myoinositol 5-diphosphate 1,2,3,4,6-pentakisphosphate to ADP to form ATP. The human HS00942 gene was identified based on its sequence similarity to the HS10997 gene (67%) [PMID 10574768]. This gene has been described before as encoding a protein leading to an increased Pi-uptake in Xenopus laevis oocytes and named PiUS [PMID 9070460]. Northern blot analysis in mice revealed that diphosphoinositol polyphosphate phosphohydrolase 2 is highly expressed in brain and lung and less so in liver, kidney and testis. HEK293 cells were transfected with fusion proteins comprising glutathione S-transferase (GST) and HS00942, and the recombinant enzyme demonstrated ENZRXN-17131 activity of 2 μmol/minute/mg protein [PMID 10574768]. The enzyme can also accept the products of the PPIP5K enzymes, namely 1D-myo-inositol 1-diphosphate 2,3,4,5,6-pentakisphosphate and 1D-myo-inositol 3-diphosphate 1,2,4,5,6-pentakisphosphate, resulting in formation of 1D-myo-inositol 1,5-bis(diphosphate) 2,3,4,6-tetrakisphosphate and 3,5-bisdiphosphoinositol-1D-myo-inositol 2,3,4,6-tetrakisphosphate [PMID 18981179]. Further characterization of the enzyme revealed that it can also phosphorylate a D myo-inositol penta kis phosphate to a diphospho-1D-myo-inositol tetrakisphosphate [PMID 10827188]. The enzyme is found exclusively in the nucleus [PMID 11502751]. inositol hexakisphosphate kinase 2 has been shown to sensitize ovarian carcinoma cells to multiple cancer therapeutics [PMID 11896621].
   enzyme: Inositol hexakisphosphate and diphosphoinositol-pentakisphosphate kinase 1, encoded by PPIP5K1; located in cytosol. Note: inositol hexakisphosphate and diphosphoinositol-pentakisphosphate kinase 1 (PPIP5K) is a 1/3-kinase that catalyzes the addition of a second phosphate group to a phosphate group at positions 1 or 3 of the inositol ring. The enzyme can accept phytate, forming 1D-myo-inositol 1-diphosphate 2,3,4,5,6-pentakisphosphate and 1D-myo-inositol 3-diphosphate 1,2,4,5,6-pentakisphosphate, or it can act on the product of IP6K enzymes, 1D-myoinositol 5-diphosphate 1,2,3,4,6-pentakisphosphate, to generate either 1D-myo-inositol 1,5-bis(diphosphate) 2,3,4,6-tetrakisphosphate or 3,5-bisdiphosphoinositol-1D-myo-inositol 2,3,4,6-tetrakisphosphate [PMID 18981179]. The enzyme was initially identified and purified from rat brain [PMID 17702752]. BLAST searches against the rat protein sequence detected two human isoforms, named HS09822 and HS07278. Recombinant human HS09822, expressed in Escherichia coli, was found to phosphorylate a diphospho-1D-myo-inositol pentakisphosphate to a bis(diphospho)-1D-myo-inositol tetrakisphosphate with Vmax = 8.3 nmol/mg of protein/min [PMID 17702752]. The genes encoding the two isoenzymes were independently and simultaneously isolated by a second group [PMID 17690096]. Northern blot analysis indicated that HS09822 is expressed in a variety of tissues and is enriched in skeletal muscle, heart, and brain. Upon the purification of recombinant proteins, this group found that the proteins also catalyzed a robust IP6 kinase activity [PMID 17690096]. A subsequent publication reported that the enzyme phosphorylates phytate to a product that is different from the product of the IP6K enzymes (which are 5-kinases). The exact nature of the products was not known at the time, but it was suggested that the enzyme probably phosphorylates the 4/6 positions [PMID 17412958]. However, uppon development of better techniques, it was shown that the enzyme is a 1/3 kinase [PMID 18981179]. The enzyme was shown to be activated by osmotic stress [PMID 17702752].
   enzyme: Inositol hexakisphosphate and diphosphoinositol-pentakisphosphate kinase 2, encoded by PPIP5K2. Note: inositol hexakisphosphate/diphosphoinositol-pentakisphosphate kinase 2(PPIP5K) is a 1/3-kinase that catalyzes the addition of a second phosphate group to a phosphate group at positions 1 or 3 of the inositol ring. The enzyme can accept phytate, forming 1D-myo-inositol 1-diphosphate 2,3,4,5,6-pentakisphosphate and 1D-myo-inositol 3-diphosphate 1,2,4,5,6-pentakisphosphate, or it can act on the product of IP6K enzymes, 1D-myoinositol 5-diphosphate 1,2,3,4,6-pentakisphosphate, to generate either 1D-myo-inositol 1,5-bis(diphosphate) 2,3,4,6-tetrakisphosphate or 3,5-bisdiphosphoinositol-1D-myo-inositol 2,3,4,6-tetrakisphosphate [PMID 18981179]. The enzyme was initially identified and purified from rat brain [PMID 17702752]. BLAST searches against the rat protein sequence detected two human isoforms, named HS09822 and HS07278. Recombinant human HS07278, expressed in Escherichia coli, was found to phosphorylate a diphospho-1D-myo-inositol pentakisphosphate to a bis(diphospho)-1D-myo-inositol tetrakisphosphate. Overexpression in human embryonic kidney cells substantially increased levels of (PP)2-InsP4 [PMID 17702752]. The genes encoding the two isoenzymes were independently and simultaneously isolated by a second group [PMID 17690096]. Northern blot analysis indicated that HS09822 is expressed in a variety of tissues and is enriched in skeletal muscle, heart, and brain. Upon the purification of recombinant proteins, this group found that the proteins also catalyzed a robust IP6 kinase activity [PMID 17690096]. A subsequent publication reported that the enzyme phosphorylates phytate to a product that is different from the product of the IP6K enzymes (which are 5-kinases). The exact nature of the products was not known at the time, but it was suggested that the enzyme probably phosphorylates the 4/6 positions [PMID 17412958]. However, uppon development of better techniques, it was shown that the enzyme is a 1/3 kinase [PMID 18981179]. The enzyme was shown to be activated by osmotic stress [PMID 17702752].
   enzyme: 3-diphosphoinositol pentakisphosphate 5-kinase, encoded by IP6K1; located in cytosol; evidence: experimental, PMID 18981179. Note: ENZRXN-17131 activity was first reported in the slime mold Dictyostelium discoideum [PMID 8440693], and then from rat hepatocytes [PMID 8343137]. The rat enzyme has been purified from rat brain supernatants [PMID 8633060] and found to be a monomeric protein of 54 kDa that displays high affinity (Km = 0.7 μM) and selectivity for phytate as substrate. That study also reported that the reaction could proceed in the opposite direction as well, transfering a phosphate from 1D-myoinositol 5-diphosphate 1,2,3,4,6-pentakisphosphate to ADP to form ATP. The human HS10997 gene was identified based on its sequence similarity to the rat enzyme [PMID 10574768]. Northern blot analysis in mice revealed that inositol hexakisphosphate kinase 1 is highly expressed in brain and testis and faintly expressed in heart, kidney, liver, lung and spleen. HEK293 cells were transfected with fusion proteins comprising glutathione S-transferase (GST) and HS10997, and the recombinant enzyme demonstrated ENZRXN-17131 activity of 0.76 μmol/minute/mg protein [PMID 10574768]. The enzyme can also accept the products of the PPIP5K enzymes, namely 1D-myo-inositol 1-diphosphate 2,3,4,5,6-pentakisphosphate and 1D-myo-inositol 3-diphosphate 1,2,4,5,6-pentakisphosphate, resulting in formation of 1D-myo-inositol 1,5-bis(diphosphate) 2,3,4,6-tetrakisphosphate and 3,5-bisdiphosphoinositol-1D-myo-inositol 2,3,4,6-tetrakisphosphate [PMID 18981179]. In addition, the enzyme can also phosphorylate a D myo-inositol penta kis phosphate to a diphospho-1D-myo-inositol tetrakisphosphate [PMID 10827188]. The enzyme is found in both the nucleus and and the cytosol [PMID 11502751].

Pathway name: inositol pyrophosphates biosynthesis (part 4 of 5)
